Clinical randomized controlled trial and network pharmacological analysis of blood glucose regulation by Korean red ginseng in patients with type 2 diabetes and impaired glucose regulation
Clinical randomized controlled trial and network pharmacological analysis of blood glucose regulation by Korean red ginseng in patients with type 2 diabetes and impaired glucose regulation. Guijun Tan, et al. J Ginseng Res. 2026 Mar;50(2). PMC12959294, F3

The diagram of Ingredients-Target-Pathway

Text mining of the figure suggests these Homo sapiens genes: CAD, GLS2, LTC4S, PTOS2, BAX, NRG1, CYP3A4, PTPN11, JAK2, ACHE, JAK1, HIRA, MFRP, TLR4, CD1A, GAB1, MAP2, TRPA1, ELANE, DGKD, LCAT, SLC16A1, TLR2, IGHG1, BAK1, MAP1B, DPP4, BCL2, PON1, SMO, FOS, TRPV3, CD80, TNF, FZD4, EGFR
Text mining of the figure suggests these Mus musculus genes: Cad, Gls2, Ltc4s, Bax, Nrg1, Ptpn11, Jak2, Ache, Jak1, Hira, Mfrp, Tlr4, Gab1, Map2, Trpa1, Elane, Dgkd, Lcat, Slc16a1, Tlr2, Chrm2, Ighg1, Bak1, Map1b, Dpp4, Bcl2, Pon1, Smo, Fos, Trpv3, Cd80, Tnf, Fzd4, Egfr
